L-fucose/D-arabinose isomerase
KEGG ortholog K01818
Symbol: fucI
EC: 5.3.1.25, 5.3.1.3

[Reactions catalysed]
D-Arabinose <=> D-Ribulose (R01577)
L-Fucose <=> L-Fuculose (R03163)

[Pathways]
Pentose and glucuronate interconversions (map00040)
Fructose and mannose metabolism (map00051)
Metabolic pathways (map01100)
Microbial metabolism in diverse environments (map01120)

[Functional classification]
Enzymes > 5. Isomerases > 5.3  Intramolecular oxidoreductases > 5.3.1  Interconverting aldoses and ketoses, and related compounds > 5.3.1.3  D-arabinose isomerase
Enzymes > 5. Isomerases > 5.3  Intramolecular oxidoreductases > 5.3.1  Interconverting aldoses and ketoses, and related compounds > 5.3.1.25  L-fucose isomerase

[Genes in model organisms]
Escherichia coli K-12 MG1655: fucI

[Cross-references]
COG: COG2407
GO: 0008736 0008790

[References]
Lu Z and Lin EC. The nucleotide sequence of Escherichia coli genes for L-fucose dissimilation. Nucleic Acids Res 17:4883-4 (1989) PMID:2664711
Seemann JE and Schulz GE. Structure and mechanism of L-fucose isomerase from Escherichia coli. J Mol Biol 273:256-68 (1997) PMID:9367760
